Fatty acid beta-oxidation in Escherichia coli O9:H4 (strain HS)

Class: Lipid metabolism

Member: 3-ketoacyl-CoA thiolase, gene fadA (EcHS_A4068), UniProt A8A6V0, EC 2.3.1.16
  an acyl-CoA + acetyl-CoA = a 3-oxoacyl-CoA + CoA [RHEA:21564]
  Location: Cytoplasm
  Function: Catalyzes the final step of fatty acid oxidation in which acetyl-CoA is released and the CoA ester of a fatty acid two carbons shorter is formed.
  Evidence for the pathway: by sequence model
Member: Fatty acid oxidation complex subunit alpha, gene fadB (EcHS_A4069), UniProt A8A6V1, EC 4.2.1.17, 5.1.2.3, 5.3.3.8, 1.1.1.35
  a (3S)-3-hydroxyacyl-CoA + NAD(+) = a 3-oxoacyl-CoA + NADH + H(+) [RHEA:22432]
  a (3S)-3-hydroxyacyl-CoA = a (2E)-enoyl-CoA + H2O [RHEA:16105]
  a 4-saturated-(3S)-3-hydroxyacyl-CoA = a (3E)-enoyl-CoA + H2O [RHEA:20724]
  (3S)-3-hydroxybutanoyl-CoA = (3R)-3-hydroxybutanoyl-CoA [RHEA:21760]
  a (3Z)-enoyl-CoA = a 4-saturated (2E)-enoyl-CoA [RHEA:45900]
  a (3E)-enoyl-CoA = a 4-saturated (2E)-enoyl-CoA [RHEA:45228]
  Function: Involved in the aerobic and anaerobic degradation of long-chain fatty acids via beta-oxidation cycle. Catalyzes the formation of 3-oxoacyl-CoA from enoyl-CoA via L-3-hydroxyacyl-CoA. It can also use D-3-hydroxyacyl-CoA and cis-3-enoyl-CoA as substrate.
  Evidence for the pathway: by sequence model
Member: 3-ketoacyl-CoA thiolase, gene fadI (EcHS_A2493), UniProt A8A2L1, EC 2.3.1.16
  an acyl-CoA + acetyl-CoA = a 3-oxoacyl-CoA + CoA [RHEA:21564]
  Location: Cytoplasm
  Evidence for the pathway: by sequence model
Member: Fatty acid oxidation complex subunit alpha, gene fadJ (EcHS_A2492), UniProt A8A2L0, EC 4.2.1.17, 5.1.2.3, 1.1.1.35
  a (3S)-3-hydroxyacyl-CoA = a (2E)-enoyl-CoA + H2O [RHEA:16105]
  a 4-saturated-(3S)-3-hydroxyacyl-CoA = a (3E)-enoyl-CoA + H2O [RHEA:20724]
  a (3S)-3-hydroxyacyl-CoA + NAD(+) = a 3-oxoacyl-CoA + NADH + H(+) [RHEA:22432]
  (3S)-3-hydroxybutanoyl-CoA = (3R)-3-hydroxybutanoyl-CoA [RHEA:21760]
  Location: Cytoplasm
  Function: Catalyzes the formation of a hydroxyacyl-CoA by addition of water on enoyl-CoA. Also exhibits 3-hydroxyacyl-CoA epimerase and 3-hydroxyacyl-CoA dehydrogenase activities.
  Evidence for the pathway: by sequence model
